Organism: Homo sapiens
Source: miRTarBase
Content: experimentally tested microRNA to target interactions; genes are those of the organism named

Repressed targets with strong evidence (60):
- THBS1 (thrombospondin 1): Luciferase reporter assay, Western blotting, qRT-PCR (site U A U U U U U A U A U A A U G U U U G C A C A ); PMID 34745323
- SUZ12 (SUZ12 polycomb repressive complex 2 subunit): Luciferase reporter assay; PMID 23451058
- TUSC2 (tumor suppressor 2, mitochondrial calcium regulator): Luciferase reporter assay, qRT-PCR, Western blot; PMID 26367773
- MEF2D (myocyte enhancer factor 2D): Immunohistochemistry, Luciferase reporter assay, qRT-PCR, Western blot; PMID 26762410
- ALOX5 (arachidonate 5-lipoxygenase): Luciferase reporter assay, qRT-PCR, Western blot; PMID 25589070
- KAT2B (lysine acetyltransferase 2B): Western blot, Luciferase reporter assay, Other; PMID 19885849
- ESR1 (estrogen receptor 1): Luciferase reporter assay, qRT-PCR, Western blot; Luciferase reporter assay, qRT-PCR, Western blot, Other; PMID 20080637, 18728182
- MTUS1 (microtubule associated scaffold protein 1): Luciferase reporter assay, qRT-PCR, Western blot; PMID 28364280
- BCL2L11 (BCL2 like 11): Luciferase reporter assay; Luciferase reporter assay, Other; PMID 18728182, 19815577, 18758459, 19885849, 20080637
- PMEPA1 (prostate transmembrane protein, androgen induced 1): Luciferase reporter assay, Western blot; PMID 27035427
- PIK3CA (phosphatidylinositol-4,5-bisphosphate 3-kinase catalytic subunit alpha): In situ hybridization, Luciferase reporter assay, qRT-PCR, Western blot; PMID 26058752
- AKT1 (AKT serine/threonine kinase 1): qRT-PCR, Western blot; PMID 25400827, 25914465
- MECP2 (methyl-CpG binding protein 2): Luciferase reporter assay, Reporter assay;Microarray;Other; PMID 14697198
- CUL5 (cullin 5): qRT-PCR, Western blot (site CGCGGATCCAACTATATTTTGCCAATCAC, CATTCCCTTCATGATCGAGACTCTTTGACAG); PMID 22561557
- TNF (tumor necrosis factor): Luciferase reporter assay (site CUCCCUCUAUUUAUGUUUGCACU); Immunohistochemistry, Luciferase reporter assay, qRT-PCR, Western blot (site CCTCTATTTATGTTTGCACTTG); Luciferase reporter assay (site AUGCCUGUCAUCCCAGCACUUUG, ACACCUGUAAUCCUGGGUGAAAG); PMID 21271217, 23795660, 26041742
- TLR2 (toll like receptor 2): Luciferase reporter assay, qRT-PCR, Western blot (site UAAGAGUGGCAUAGUAUUUGCAUA); Luciferase reporter assay, qRT-PCR, Western blot (site AUUUGCA); PMID 22105995, 28078022
- SIVA1 (SIVA1 apoptosis inducing factor): Luciferase reporter assay, qRT-PCR, Western blot (site tgaataaacctctttatatttgcacaaga); PMID 26367773
- VPS4B (vacuolar protein sorting 4 homolog B): Reporter assay; PMID 14697198
- DPYSL2 (dihydropyrimidinase like 2): Reporter assay; PMID 21654684
- TGFBR2 (transforming growth factor beta receptor 2): qRT-PCR, Luciferase reporter assay, Western blot; Luciferase reporter assay (site UAGCCAAUAACAUUUGCACUUU); Luciferase reporter assay (site CAAUAGCCAAUAACAUUUGCACU); Luciferase reporter assay, Microarray, Other, HITS-CLIP, PAR-CLIP, qRT-PCR, Western blot; PMID 25443138, 27080303, 27098600, 20080637, 20144731
- AGO2 (argonaute RISC catalytic component 2): Luciferase reporter assay, Western blotting (site UACUAGGUGAAGUAGUUUGCACU); PMID 36424716
- PKNOX1 (PBX/knotted 1 homeobox 1): Luciferase reporter assay (site CACCUGACUUUUGGAGUUUGCACAGCAA, CACCUGACUUUUGGAGUUUGCACACAGCAA); PMID 27123834
- PSAP (prosaposin): Luciferase reporter assay; PMID 23451058
- MAP3K5 (mitogen-activated protein kinase kinase kinase 5): Luciferase reporter assay, Western blot; PMID 25982447
- TP53INP1 (tumor protein p53 inducible nuclear protein 1): Luciferase reporter assay, qRT-PCR, Western blot (site aattgggttgtggtgcattttgcactacc); PMID 26367773
- ERBB4 (erb-b2 receptor tyrosine kinase 4): Luciferase reporter assay, Microarray (site CUCAGAAAUGUAGUUUGCACU, AGUAGAAAGGUAACUCUUUGCACAU); Luciferase reporter assay, Microarray, Other; PMID 19885849, 20305691, 19390056
- BMPR2 (bone morphogenetic protein receptor type 2): Luciferase reporter assay; Luciferase reporter assay, qRT-PCR, Western blot, Other, HITS-CLIP; PMID 24145352, 18728182, 20133739
- NR4A2 (nuclear receptor subfamily 4 group A member 2): Luciferase reporter assay, Microarray (site CCAGAACUUCGUACCCUUUGCACAC); Luciferase reporter assay, Microarray, Other; PMID 19885849, 19296935, 14697198
- PRMT5 (protein arginine methyltransferase 5): Western blot; Western blot, Other; PMID 18694959, 20940405
- ADRB1 (adrenoceptor beta 1): Luciferase reporter assay, qRT-PCR, Western blot; PMID 25785039
- RHOB (ras homolog family member B): Luciferase reporter assay, qRT-PCR, Western blot (site uuuuuuauucuuugcac, uuuuuuauucuuucguc); Luciferase reporter assay, qRT-PCR, Western blot (site UUGUUUUUUUAUUCUUUGCACA); PMID 27329239, 26041879
- DNMT1 (DNA methyltransferase 1): Luciferase reporter assay; PMID 23306545
- ZBTB4 (zinc finger and BTB domain containing 4): Luciferase reporter assay; PMID 24220575
- IMPDH1 (inosine monophosphate dehydrogenase 1): Luciferase reporter assay, qRT-PCR, Western blot; PMID 22952885
- HOXA5 (homeobox A5): Luciferase reporter assay; PMID 14697198
- MYCN (MYCN proto-oncogene, bHLH transcription factor): Reporter assay; PMID 14697198
- SOCS3 (suppressor of cytokine signaling 3): Luciferase reporter assay; PMID 23894411
- TF (transferrin): Luciferase reporter assay, qRT-PCR, Western blot (site ACACCAUGGCACCUUUUGCACA, ACACCAUGGCACCUCAUAACAU); PMID 23666757
- RAP1B (RAP1B, member of RAS oncogene family): Luciferase reporter assay, qRT-PCR (site UUUGCACA); PMID 35352515
- TNFAIP3 (TNF alpha induced protein 3): Luciferase reporter assay, qRT-PCR, Western blot (site tataaaaagtatttgaaatttgcacattt); PMID 26367773
- TNFRSF12A (TNF receptor superfamily member 12A): Luciferase reporter assay, qRT-PCR, Western blot (site gactaaggaactgcagcatttgcacaggg); PMID 26367773
- PTEN (phosphatase and tensin homolog): qRT-PCR, Western blot; Luciferase reporter assay, Reporter assay; Luciferase reporter assay, qRT-PCR, Western blot; Luciferase reporter assay (site AATGAATTTTGCAGTTTTGCAC, AATGAATTTTGCAGTTGTTCTCA); Luciferase reporter assay; In situ hybridization, Luciferase reporter assay, qRT-PCR, Western blot; Luciferase reporter assay (site AAUUUUGCAGUUUUGCAC); qRT-PCR, Western blot, Luciferase reporter assay, Other, Reporter assay, HITS-CLIP, In situ hybridization (site AAUGAAUUUUGCAGUUUUGCACA); qRT-PCR, Western blot, Luciferase reporter assay, Other, Reporter assay, HITS-CLIP, In situ hybridization; PMID 18460397, 14697198, 21853360, 20388916, 23603256, 24220575, 23824915, 26098000, 33537818, 32355512, 33669508, 18694959
- SOCS1 (suppressor of cytokine signaling 1): Luciferase reporter assay, Western blot; Luciferase reporter assay, qRT-PCR, Western blot (site CAUAUACCCAGUAUCUUUGCACA, CAUAUACCCAGUAUCUAUCCUCA); Luciferase reporter assay, Western blot, Other, qRT-PCR, HITS-CLIP, PAR-CLIP; PMID 18728182, 23621248, 20299512, 26617805, 21751348
- CD22 (CD22 molecule): qRT-PCR, Western blot (site UUUGGAAGUGAGGCAUUGCACAG); PMID 24169826
- SMAD4 (SMAD family member 4): Luciferase reporter assay; Luciferase reporter assay, Microarray, Other, PAR-CLIP; PMID 24220575, 23998804, 19885849
- KIT (KIT proto-oncogene, receptor tyrosine kinase): Luciferase reporter assay, Microarray, Northern blot, qRT-PCR, Western blot; PMID 21880628
- CCND1 (cyclin D1): flow, Luciferase reporter assay, Microarray, qRT-PCR, Western blot (site CUUAGUGACAAAAUAGACAAUUUGCACAUCUUGGCUA); flow, Luciferase reporter assay, Microarray, qRT-PCR, Western blot, Other; PMID 20133739, 18728182, 18758459, 32165872
- IL10 (interleukin 10): ELISA, qRT-PCR, Western blot, ChIP; PMID 28386366
- PHLPP1 (PH domain and leucine rich repeat protein phosphatase 1): Immunoblot, Luciferase reporter assay; PMID 22116552
- TLR7 (toll like receptor 7): Luciferase reporter assay; PMID 26041742
- MXD1 (MAX dimerization protein 1): qRT-PCR, Western blot, Luciferase reporter assay; PMID 24675462
- ABCA1 (ATP binding cassette subfamily A member 1): Luciferase reporter assay; PMID 23451058
- HIPK2 (homeodomain interacting protein kinase 2): Luciferase reporter assay, Western blotting, Immunofluorescence, qRT-PCR, Flow cytometry; PMID 32112551
- TBK1 (TANK binding kinase 1): Luciferase reporter assay, Western blotting, qRT-PCR, in vitro cullelar assays (site UCCCUCAUGUAAGCUGG-CCGAACGU); PMID 35433983
- FOXP1 (forkhead box P1): Luciferase reporter assay, qRT-PCR, Western blot (site attccaatggacgacctatttgcacagta); PMID 26367773
- MSMO1 (methylsterol monooxygenase 1): Luciferase reporter assay; PMID 23451058
- ATXN1 (ataxin 1): Luciferase reporter assay, qRT-PCR, Western blot; Luciferase reporter assay, qRT-PCR, Western blot, Other, HITS-CLIP; PMID 18758459, 19390056, 21751348
- RAB13 (RAB13, member RAS oncogene family): Luciferase reporter assay; PMID 23451058
- RAB14 (RAB14, member RAS oncogene family): Reporter assay; PMID 21751348
- NPEPL1 (aminopeptidase like 1): Luciferase reporter assay, qRT-PCR, Western blot; PMID 22952885

Weak evidence from CLASH, PMID 23622248 (8):
GRK6, KDELR2, MTF2, PRRC2C, RNF4, RPS6KA5, TMEM87A, WDFY3

Weak evidence from HITS-CLIP, PMID 19536157 (2):
- TMTC1 (transmembrane O-mannosyltransferase targeting cadherins 1)
- CHERP (calcium homeostasis endoplasmic reticulum protein)

Weak evidence from HITS-CLIP, PMID 22473208 (276):
MAP3K14, FBXO48, RAP2C, AHDC1, VAMP1, PRKAA1, CREBL2, SLC37A1, SCD, EPS15, TMBIM6, WDR1, ZNF526, SACK1D, FXR1, ADIPOR2, ELOVL5, TNIP1, HDAC4, STX6, PGK1, PLXNC1, MAP2K3, IDNK, SPATA2,
ACSL4, AFF1, CAB39, PDE4A, SMARCA2, TP53, NRBP1, ARAP2, PATL1, MAP3K1, SLC9A1, SDE2, B4GALT1, PIK3R3, RASSF2, TMEM106B, NKAPD1, TRIM33, TNPO2, GINS1, EFR3A, CREB3L2, NUFIP2, PCDH10, OTUD4,
GRSF1, JARID2, HIC1, DEF8, CCDC137, WNT10A, SEC61A1, ARPIN, BCL7B, CAMTA1, MBNL2, GSKIP, FN3KRP, RNF216, RAN, PRKN, HBP1, DDX6, WBP2, PGM2L1, MTMR12, GIT2, SEL1L, RAB2B, KLHL20,
CAMSAP2, SLC30A7, MBNL1, S1PR2, VAMP3, MEF2A, PIGS, PHF13, KATNAL1, SNX17, TGOLN2, CCNT2, ABHD17C, CIT, SF3B3, FRMD6, ZNF107, RASA1, AGO1, MFSD6, FZD6, COQ10B, RELCH, ARHGAP12, KLF13,
BRD9, CCND2, ENPP4, ARHGAP1, FRS2, VPS37B, GIGYF1, KLHL3, STK4, EXOC7, RAF1, ZBTB18, GMFB, RAB8B, TFB1M, SLC25A12, RGL1, SLC9A6, ATG16L1, SERBP1, HECW2, TENT5C, EPN2, AFTPH, NF1,
RAB5B, RAP1A, C5orf24, TMEM9B, RAPGEF4, TNRC6B, EIF4E2, RPS4Y1, NAPB, RASSF5, ATXN7, VPS26C, MIGA1, MAPK14, KHDC4, SPTSSA, ATG2B, CHD9, SH3KBP1, BCL3, CLIP1, REEP3, MIER1, FKBP15, ARPP19,
BCL7A, ELMOD2, RBM25, SBF2, ARFGEF1, MCM3AP-AS1, CCSER2, RAPGEF6, ZBTB7B, KLHDC2, OCRL, CBX7, ANGEL2, HNRNPUL1, CNOT6, LONRF1, RAPGEF2, NUP54, GPAM, ZNF800, IKZF1, AMMECR1L, DHX40, PAICS, NPTN,
CHEK1, NIPA1, ATG5, DCP2, INO80, HNRNPU, BTF3L4, DDX3Y, GPR137B, MRTFB, RNF111, ZNF217, SGK1, RAB18, DMXL2, LOC613266, PPARA, TNFRSF1B, TRAK2, ARL8A, SHCBP1, FNDC3A, COX10, CC2D1A, ARMC8,
EEIG1, LIN9, TAF4, ANKIB1, LDLR, USP37, XIAP, GAK, CLIC4, CCNA2, AZIN1, ZNF721, MLEC, SEC63, SLC38A2, PNRC1, SMG1, ZMYND11, EHD1, PRR14L, GET3, ARRDC3, BTBD7, RAB21, WDR20,
DCAF7, PHAF1, CNOT7, SECISBP2L, ATP6V0E1, C2orf42, WNK1, MACF1, RNF167, ATPAF1, RIMOC1, EVI5L, KIF3A, KLHL42, SMAD5, STX12, BLCAP, GATAD2B, LCLAT1, BEND3, PLAU, MACIR, FAS, TNKS, STK38,
RNF11, E2F8, ATG14, ZDHHC7, ALG2, SLC27A1, MBD4, WAC, RCOR1, OTUD1, CEP350, SEPHS2, ADSS2, CLOCK, DAD1, RBBP8, ITPR1, ANKRD12, FBXO10, DENND6A, CBX5, ACBD5, OTUD7B, DUT, HIPK3,
ATP6V1B2

Weak evidence from HITS-CLIP, PMID 23313552 (6):
- BAMBI (BMP and activin membrane bound inhibitor)
- BTG1 (BTG anti-proliferation factor 1)
- CAMSAP1 (calmodulin regulated spectrin associated protein 1)
- CEMIP2 (cell migration inducing hyaluronidase 2)
- KITLG (KIT ligand)
- STAT5B (signal transducer and activator of transcription 5B)

Weak evidence from HITS-CLIP, PMID 23706177 (3):
DIP2A, MTHFD1, UBL3

Weak evidence from HITS-CLIP, PMID 23824327 (8):
C6orf132, ETV3, HOMER1, MBD3, MTX3, NFIA, ODF4, PTCD2

Weak evidence from HITS-CLIP, PMID 27418678 (2):
RPAP2 ZNF618

Weak evidence from PAR-CLIP, HITS-CLIP, PMID 21572407 (1):
WNK3

Weak evidence from PAR-CLIP, PMID 20371350 (14):
AP3S2, ARPIN-AP3S2, CCDC80, CEP43, CLVS2, HPRT1, KCNJ2, PABPC4L, PRRG4, RACGAP1, RRAS2, ZDHHC18, ZNF544, ZNF680

Weak evidence from PAR-CLIP, PMID 21572407 (74):
- AGO3 (argonaute RISC catalytic component 3)
- ALG1 (ALG1 chitobiosyldiphosphodolichol beta-mannosyltransferase)
- ARC (activity regulated cytoskeleton associated protein)
- ARHGEF26 (Rho guanine nucleotide exchange factor 26)
- BMP3 (bone morphogenetic protein 3)
- BRWD1 (bromodomain and WD repeat domain containing 1)
- CALM1 (calmodulin 1)
- CASZ1 (castor zinc finger 1)
- CBY1 (chibby 1, beta catenin antagonist)
- CEP55 (centrosomal protein 55)
- CERCAM (cerebral endothelial cell adhesion molecule)
- CFL2 (cofilin 2)
- CHEK2 (checkpoint kinase 2)
- CREBRF (CREB3 regulatory factor)
- CYP2U1 (cytochrome P450 family 2 subfamily U member 1)
- DBN1 (drebrin 1)
- DCUN1D3 (defective in cullin neddylation 1 domain containing 3)
- DEPDC1 (DEP domain containing 1)
- DSN1 (DSN1 component of MIS12 kinetochore complex)
- DYNC1LI2 (dynein cytoplasmic 1 light intermediate chain 2)
- ENPP5 (ectonucleotide pyrophosphatase/phosphodiesterase family member 5)
- ESYT1 (extended synaptotagmin 1)
- FBXO28 (F-box protein 28)
- FBXO8 (F-box protein 8)
- GDNF (glial cell derived neurotrophic factor)
- GFPT1 (glutamine--fructose-6-phosphate transaminase 1)
- GNPTAB (N-acetylglucosamine-1-phosphate transferase subunits alpha and beta)
- HNRNPF (heterogeneous nuclear ribonucleoprotein F)
- ITGA2 (integrin subunit alpha 2)
- JAZF1 (JAZF zinc finger 1)
- MAVS (mitochondrial antiviral signaling protein)
- MB21D2 (Mab-21 domain containing 2)
- MBNL3 (muscleblind like splicing regulator 3)
- MCC (MCC regulator of Wnt signaling pathway)
- MFF (mitochondrial fission factor)
- MPRIP (myosin phosphatase Rho interacting protein)
- NDRG1 (N-myc downstream regulated 1)
- NFATC2IP (nuclear factor of activated T cells 2 interacting protein)
- POGZ (pogo transposable element derived with ZNF domain)
- PRICKLE2 (prickle planar cell polarity protein 2)
- PRKACB (protein kinase cAMP-activated catalytic subunit beta)
- PRUNE2 (prune homolog 2 with BCH domain)
- PTPRG (protein tyrosine phosphatase receptor type G)
- PURG (purine rich element binding protein G)
- RAB1A (RAB1A, member RAS oncogene family)
- RAB34 (RAB34, member RAS oncogene family)
- RBM38 (RNA binding motif protein 38)
- RLIM (ring finger protein, LIM domain interacting)
- RORA (RAR related orphan receptor A)
- RPF2 (ribosome production factor 2 homolog)
- SAMD8 (sterile alpha motif domain containing 8)
- SFTPA1 (surfactant protein A1)
- SLC6A8 (solute carrier family 6 member 8)
- SLC7A11 (solute carrier family 7 member 11)
- SMOC1 (SPARC related modular calcium binding 1)
- SNX5 (sorting nexin 5)
- SOX6 (SRY-box transcription factor 6)
- STOX2 (storkhead box 2)
- TENT2 (terminal nucleotidyltransferase 2)
- TMEM117 (transmembrane protein 117)
- TMEM138 (transmembrane protein 138)
- TNFRSF11A (TNF receptor superfamily member 11a)
- TRPC3 (transient receptor potential cation channel subfamily C member 3)
- TXLNG (taxilin gamma)
- UBE2A (ubiquitin conjugating enzyme E2 A)
- USP13 (ubiquitin specific peptidase 13)
- VPS37A (VPS37A subunit of ESCRT-I)
- WASL (WASP like actin nucleation promoting factor)
- WBP4 (WW domain binding protein 4)
- WDR26 (WD repeat domain 26)
- ZIC5 (Zic family zinc finger 5)
- ZNF138 (zinc finger protein 138)
- ZNF367 (zinc finger protein 367)
- ZNF772 (zinc finger protein 772)

Weak evidence from PAR-CLIP, PMID 22012620 (9):
ATMIN DGKH HADHB MALT1 PAFAH1B2 PFN1 SLC12A7 TGIF1 TMEM64

Weak evidence from PAR-CLIP, PMID 22100165 (1):
- POLI (DNA polymerase iota)

Weak evidence from PAR-CLIP, PMID 22291592 (2):
- G6PC1 (glucose-6-phosphatase catalytic subunit 1)
- NUS1 (NUS1 dehydrodolichyl diphosphate synthase subunit)

Weak evidence from PAR-CLIP, PMID 23446348 (33):
- DDX3X (DEAD-box helicase 3 X-linked)
- SATB1 (SATB homeobox 1)
- NACC2 (NACC family member 2)
- CEP170 (centrosomal protein 170)
- LZIC (leucine zipper and CTNNBIP1 domain containing)
- DCC (DCC netrin 1 receptor)
- GRB10 (growth factor receptor bound protein 10)
- ADRM1 (ADRM1 26S proteasome ubiquitin receptor)
- SESN3 (sestrin 3)
- KPNA6 (karyopherin subunit alpha 6)
- SLC46A1 (solute carrier family 46 member 1)
- SPART (spartin)
- LMLN (leishmanolysin like peptidase)
- ZNF154 (zinc finger protein 154)
- RBM20 (RNA binding motif protein 20)
- ZNF134 (zinc finger protein 134)
- PALM2AKAP2 (PALM2 and AKAP2 fusion)
- MED12L (mediator complex subunit 12L)
- UBN2 (ubinuclein 2)
- FYRD1 (FYRN and FYRC domains INO80 complex interactor 1)
- UBE2D3 (ubiquitin conjugating enzyme E2 D3)
- EIF4A2 (eukaryotic translation initiation factor 4A2)
- PFN2 (profilin 2)
- MRPL17 (mitochondrial ribosomal protein L17)
- MOB1B (MOB kinase activator 1B)
- ZFAND5 (zinc finger AN1-type containing 5)
- ERCC4 (ERCC excision repair 4, endonuclease catalytic subunit)
- RRAGD (Ras related GTP binding D)
- PPTC7 (protein phosphatase targeting COQ7)
- ZBTB47 (zinc finger and BTB domain containing 47)
- USP8 (ubiquitin specific peptidase 8)
- MCRIP2 (MAPK regulated corepressor interacting protein 2)
- QKI (QKI, KH domain containing RNA binding)

Weak evidence from PAR-CLIP, PMID 23592263 (47):
ZNF644, DLG5, DICER1, STX16, KIF13A, WNT7B, AGPAT5, ZFYVE26, ANKRD50, EOGT, BRWD3, CGAS, NACC1, MTMR6, PPP2R5E, ABHD5, CNOT4, IMPDH1P11, WDR45B, TNFRSF10B, ABHD14B, PPP6R1, KLHL11, H4C15, NFIB,
MLLT10, YY1, FBLIM1, FOXQ1, SOX4, ELL2, ACTB, KCTD10, CD164, TMOD3, PTPRB, ZFYVE9, PDRG1, MIGA2, MMGT1, H4C14, MAP3K9, CAPRIN2, SERINC3, YTHDF1, TNRC6A, SLC48A1

Weak evidence from PAR-CLIP, PMID 23708386 (1):
NICN1

Weak evidence from PAR-CLIP, PMID 24398324 (14):
- CCNL1 (cyclin L1)
- G3BP2 (G3BP stress granule assembly factor 2)
- MAPK1 (mitogen-activated protein kinase 1)
- MID1IP1 (MID1 interacting protein 1)
- NRBF2 (nuclear receptor binding factor 2)
- PHLDA3 (pleckstrin homology like domain family A member 3)
- PLEKHF2 (pleckstrin homology and FYVE domain containing 2)
- PPP1R15B (protein phosphatase 1 regulatory subunit 15B)
- PTBP2 (polypyrimidine tract binding protein 2)
- RNF44 (ring finger protein 44)
- SEMA4C (semaphorin 4C)
- SKIL (SKI like proto-oncogene)
- TRIM37 (tripartite motif containing 37)
- ZMAT3 (zinc finger matrin-type 3)

Weak evidence from PAR-CLIP, PMID 26701625 (5):
PHLDA1, CSNK2A1, PKM, DCBLD2, EREG

Weak evidence from PAR-CLIP, PMID 27292025 (5):
IFITM1 ZNF423 DSEL B3GALNT2 TPRG1L

Weak evidence from qRT-PCR, PMID 19296935 (1):
ARIH2

Weak evidence from qRT-PCR, PMID 24955218 (1):
MYC

microRNA: hsa-miR-19a-3p
